Probable role of the human proteins (and their neighbors), involved in the core set of HPIs with enteric pathogens, in the activation of inflamsomes in intestinal epithelium cells
Investigating host-bacterial interactions among enteric pathogens. Tungadri Bose, et al. BMC Genomics. 2019;20:1022. PMC6935094, F2

Probable role of the human proteins (and their neighbors), involved in the core set of HPIs with enteric pathogens, in the activation of inflamsomes in intestinal epithelium cells. NALP3 is a pathogen recognition receptor of the NOD-like receptor (NLR) subfamily. It functions by recognizing pathogen-associated molecular patterns (PAMPs). NALP3 together with proteins like PYCARD/ ASC forms a caspase-1 activation complex known as the NALP3 inflamasome. Activation of NALP3 inflamasome further requires the assistance of focal adhesion kinase and rac 1 from the focal adhesion complex signaling pathway. Interaction of host integrinβ with pathogenic factors (like invasions) acts as the first signal for the activation of NALP3 inflamasomes. The second set of signals for the activation of inflamosomes is mediated through the Type III secretion system translocon. Expression of NALP3 inflamasome in turn results in the release of interleukins, especially IL-18. NALP3 also interacts with NOD2 leading to activation of interleukins through a pathway independent of the caspase recruitment domain-containing proteins. Inhibition of NF-κB is a common strategy adopted by enteric pathogens to block the integrin signaling pathway, thereby evading host’s immune and inflammatory responses.

Automatic matches of the figure's words to Homo sapiens gene names (unchecked): ITGA1, ITGA10, ITGA11, ITGA2, ITGA2B, ITGA3, ITGA4, ITGA5, ITGA6, ITGA7, ITGA8, ITGA9, ITGAD, ITGAE, ITGAL, ITGAM, ITGAV, ITGAX, ITGB1, ITGB2, ITGB3, ITGB4, ITGB5, ITGB6, ITGB7, ITGB8, ITGBL1, NLRP3, ADM, YME1L1, PTK2, RAC1, RNASE1, NFKB1, NOD2
